Pathway: selenocysteinyl-tRNA(Sec) biosynthesis
Organism: Staphylococcus aureus (strain MW2)

Class: Aminoacyl-tRNA biosynthesis

Sub-pathway: L-seryl-tRNA(Sec) from L-serine and tRNA(Sec)
Step 1 of 1: Serine--tRNA ligase, gene serS (MW0009), UniProt Q8NYY2, EC 6.1.1.11
  tRNA(Ser) + L-serine + ATP = L-seryl-tRNA(Ser) + AMP + diphosphate + H(+) [RHEA:12292]
  tRNA(Sec) + L-serine + ATP = L-seryl-tRNA(Sec) + AMP + diphosphate + H(+) [RHEA:42580]
  Location: Cytoplasm
  Evidence for the pathway: by sequence model
